Pathway: L-serine biosynthesis
Organism: Neisseria gonorrhoeae (strain ATCC 700825 / FA 1090)

Class: Amino-acid biosynthesis

Sub-pathway: L-serine from 3-phospho-D-glycerate
Step 2 of 3: Phosphoserine aminotransferase, gene serC (NGO_1283), UniProt Q5F7A0, EC 2.6.1.52
  O-phospho-L-serine + 2-oxoglutarate = 3-phosphooxypyruvate + L-glutamate [RHEA:14329]
  4-(phosphooxy)-L-threonine + 2-oxoglutarate = (R)-3-hydroxy-2-oxo-4-phosphooxybutanoate + L-glutamate [RHEA:16573]
  Cofactors: pyridoxal 5'-phosphate
  Location: Cytoplasm
  Function: Catalyzes the reversible conversion of 3-phosphohydroxypyruvate to phosphoserine and of 3-hydroxy-2-oxo-4-phosphonooxybutanoate to phosphohydroxythreonine.
  Evidence for the pathway: by sequence model
